A lipid-related gene of Rattus norvegicus (LIPID MAPS Proteome Database).

Summary: enzyme that cleaves sialic acid from glycoproteins and glycolipids [RGD, Feb 2006]
KEGG pathways: Lysosome; Other glycan degradation; Sphingolipid metabolism
Reactome pathways: Asparagine N-linked glycosylation; Biosynthesis of the N-glycan precursor (dolichol lipid-linked oligosaccharide, LLO) and transfer to a nascent protein; Glycosphingolipid metabolism; Metabolism; Metabolism of lipids and lipoproteins; Metabolism of proteins; Post-translational protein modification; Sialic acid metabolism; Sphingolipid metabolism; Synthesis of substrates in N-glycan biosythesis
GO function: exo-alpha-sialidase activity (IEA)
GO process: oligosaccharide catabolic process (IEA)
GO component: cell junction (IEA); extracellular vesicular exosome (IEA); lysosome (IEA)
Domains: Sialidase family; Sialidases

The entry described above is Neu1, neuraminidase 1 (Rattus norvegicus).